3-phenylpropanoate degradation in Mycolicibacterium gilvum (strain PYR-GCK) (Mycobacterium gilvum (strain PYR-GCK))

Class: Aromatic compound metabolism

Member: 3-(3-hydroxy-phenyl)propionate/3-hydroxycinnamic acid hydroxylase, gene mhpA (Mflv_2401), UniProt A4T8B6, EC 1.14.13.127
  3-(3-hydroxyphenyl)propanoate + NADH + O2 + H(+) = 3-(2,3-dihydroxyphenyl)propanoate + NAD(+) + H2O [RHEA:24785]
  (2E)-3-(3-hydroxyphenyl)prop-2-enoate + NADH + O2 + H(+) = (2E)-3-(2,3-dihydroxyphenyl)prop-2-enoate + NAD(+) + H2O [RHEA:27846]
  Cofactors: FAD
  Evidence for the pathway: by sequence model
Member: 2,3-dihydroxyphenylpropionate/2,3-dihydroxicinnamic acid 1,2-dioxygenase, gene mhpB (Mflv_2402), UniProt A4T8B7, EC 1.13.11.16
  3-(2,3-dihydroxyphenyl)propanoate + O2 = (2Z,4E)-2-hydroxy-6-oxonona-2,4-dienedioate + H(+) [RHEA:23840]
  (2E)-3-(2,3-dihydroxyphenyl)prop-2-enoate + O2 = (2Z,4E,7E)-2-hydroxy-6-oxonona-2,4,7-trienedioate + H(+) [RHEA:25054]
  Cofactors: Fe(2+)
  Function: Catalyzes the non-heme iron(II)-dependent oxidative cleavage of 2,3-dihydroxyphenylpropionic acid and 2,3-dihydroxicinnamic acid into 2-hydroxy-6-ketononadienedioate and 2-hydroxy-6-ketononatrienedioate, respectively.
  Evidence for the pathway: by sequence model
